GREM2: pathway-derived functional interactions
Reactome functional interaction network. Organism: Homo sapiens.

- GREM2 is functionally linked, without direction, to [same complex, shared input] BMP2.